EC 2.7.1.3: ketohexokinase (BRENDA) (part 1 of 2)
Synonyms: ATP:D-fructose 1-phosphotransferase, fructokinase, ketohexokinase, ketohexokinase (phosphorylating), KHK, Khk-A, Khk-C
KEGG pathways: Fructose and mannose metabolism; Microbial metabolism in diverse environments
MetaCyc pathways: D-arabinose degradation II; sucrose degradation V (sucrose alpha-glucosidase)

Protein in Homo sapiens: studied in [Bais 1985, Hayward 1997, Kozak 2001, Asipu 2003, Funari 2005, Maryanoff 2011, Li 2016a, Li 2016b, Le 2016]; KHK (P50053) [Hwa 2006, Trinh 2009, Kavitha 2015, Gao 2018, Huard 2017, Herman 2016]
Natural substrates and products in Homo sapiens: ATP + D-fructose -> ADP + D-fructose 1-phosphate (role in formation of glycoaldehyde) [Bais 1985]; ATP + D-fructose -> ADP + D-fructose 1-phosphate [Hayward 1997, Asipu 2003]; ATP + D-fructose <=> ADP + D-fructose 1-phosphate [Kozak 2001]
Substrates and products in Homo sapiens: ATP + D-fructose -> ADP + D-fructose 1-phosphate [Bais 1985, Gao 2018, Huard 2017]; ATP + D-xylulose -> ? [Bais 1985, Asipu 2003]; ATP + D-ribose -> ? [Asipu 2003]; ATP + D-ribulose -> ? [Asipu 2003]; ATP + D-xylose -> ADP + D-xylose 1-phosphate [Asipu 2003]; ATP + L-sorbose -> ? [Asipu 2003]
Metals and ions in Homo sapiens: Mg2+ [Hayward 1997, Kozak 2001, Asipu 2003]
Inhibitors (-) in Homo sapiens: N-ethylmaleimide [Bais 1985]; PCMB [Bais 1985]; 2-(4-aminopiperidin-1-yl)-N8-(cyclopropylmethyl)-N4-(2-methylphenyl)pyrimido[5,4-d]pyrimidine-4,8-diamine [Maryanoff 2011]; 2-[(3R)-3-aminopiperidin-1-yl]-N8-(cyclopropylmethyl)-N4-[2-(methylsulfanyl)phenyl]pyrimido[5,4-d]pyrimidine-4,8-diamine [Maryanoff 2011]; 2-[(3S)-3-aminopiperidin-1-yl]-N8-(cyclopropylmethyl)-N4-[2-(methylsulfanyl)phenyl]pyrimido[5,4-d]pyrimidine-4,8-diamine [Maryanoff 2011]; 2-[3-(aminomethyl)azetidin-1-yl]-N8-(cyclopropylmethyl)-N4-[2-(methylsulfanyl)phenyl]pyrimido[5,4-d]pyrimidine-4,8-diamine [Maryanoff 2011]; 2-[4-(aminomethyl)piperidin-1-yl]-N8-(cyclopropylmethyl)-N4-(2-methylphenyl)pyrimido[5,4-d]pyrimidine-4,8-diamine [Maryanoff 2011]; 2-[4-(aminomethyl)piperidin-1-yl]-N8-(cyclopropylmethyl)-N4-[2-(methylsulfanyl)phenyl]pyrimido[5,4-d]pyrimidine-4,8-diamine [Maryanoff 2011]; N,N'-dicyclopropyl-2-(piperazin-1-yl)pyrimido[5,4-d]pyrimidine-4,8-diamine [Maryanoff 2011]; N4-(2-bromophenyl)-N8-cyclopropyl-2-(piperazin-1-yl)pyrimido[5,4-d]pyrimidine-4,8-diamine [Maryanoff 2011]; N4-(2-chlorophenyl)-N8-cyclopropyl-2-(piperazin-1-yl)pyrimido[5,4-d]pyrimidine-4,8-diamine [Maryanoff 2011]; N4-(2-methylphenyl)-2-(piperazin-1-yl)-N8-(1,3-thiazol-2-ylmethyl)pyrimido[5,4-d]pyrimidine-4,8-diamine [Maryanoff 2011]; N4-(2-methylphenyl)-2-(piperazin-1-yl)-N8-(prop-2-yn-1-yl)pyrimido[5,4-d]pyrimidine-4,8-diamine [Maryanoff 2011]; N4-(2-methylphenyl)-2-(piperazin-1-yl)-N8-(tetrahydrothiophen-2-ylmethyl)pyrimido[5,4-d]pyrimidine-4,8-diamine [Maryanoff 2011]; N4-(2-methylphenyl)-2-(piperazin-1-yl)-N8-propylpyrimido[5,4-d]pyrimidine-4,8-diamine [Maryanoff 2011]; N4-cyclohexyl-N8-cyclopropyl-2-(piperazin-1-yl)pyrimido[5,4-d]pyrimidine-4,8-diamine [Maryanoff 2011]; N4-[2-(methylsulfanyl)phenyl]-2-(piperazin-1-yl)-N8-(1,3-thiazol-2-ylmethyl)pyrimido[5,4-d]pyrimidine-4,8-diamine [Maryanoff 2011]; N4-[2-(methylsulfanyl)phenyl]-2-(piperazin-1-yl)-N8-(pyridin-2-ylmethyl)pyrimido[5,4-d]pyrimidine-4,8-diamine [Maryanoff 2011]; N4-[2-(methylsulfanyl)phenyl]-2-(piperazin-1-yl)-N8-(thiophen-2-ylmethyl)pyrimido[5,4-d]pyrimidine-4,8-diamine [Maryanoff 2011]; N4-[2-(methylsulfanyl)phenyl]-2-(piperazin-1-yl)pyrimido[5,4-d]pyrimidine-4,8-diamine [Maryanoff 2011]; N8-(2-cyclopropylethyl)-N4-[2-(methylsulfanyl)phenyl]-2-(piperazin-1-yl)pyrimido[5,4-d]pyrimidine-4,8-diamine [Maryanoff 2011]; N8-(2-methoxyethyl)-N4-[2-(methylsulfanyl)phenyl]-2-(piperazin-1-yl)pyrimido[5,4-d]pyrimidine-4,8-diamine [Maryanoff 2011]
Inhibitors (-) in Homo sapiens: N8-(cyclobutylmethyl)-N4-[2-(methylsulfanyl)phenyl]-2-(piperazin-1-yl)pyrimido[5,4-d]pyrimidine-4,8-diamine [Maryanoff 2011]; N8-(cyclopropylmethyl)-2-(1,4-diazepan-1-yl)-N4-(2-methylphenyl)pyrimido[5,4-d]pyrimidine-4,8-diamine [Maryanoff 2011]; N8-(cyclopropylmethyl)-2-(4-iminopiperidin-1-yl)-N4-(2-methylphenyl)pyrimido[5,4-d]pyrimidine-4,8-diamine [Maryanoff 2011]; N8-(cyclopropylmethyl)-2-(4-methylpiperazin-1-yl)-N4-[2-(methylsulfanyl)phenyl]pyrimido[5,4-d]pyrimidine-4,8-diamine [Maryanoff 2011]; N8-(cyclopropylmethyl)-2-[4-[(dimethylamino)methyl]piperidin-1-yl]-N4-[2-(methylsulfanyl)phenyl]pyrimido[5,4-d]pyrimidine-4,8-diamine [Maryanoff 2011]; N8-(cyclopropylmethyl)-N2-methyl-N2-[2-(methylamino)ethyl]-N4-[2-(methylsulfanyl)phenyl]pyrimido[5,4-d]pyrimidine-2,4,8-triamine [Maryanoff 2011]; N8-(cyclopropylmethyl)-N4-(2-methylphenyl)-2-(4-methylpiperazin-1-yl)pyrimido[5,4-d]pyrimidine-4,8-diamine [Maryanoff 2011]; N8-(cyclopropylmethyl)-N4-(2-methylphenyl)-2-(morpholin-4-yl)pyrimido[5,4-d]pyrimidine-4,8-diamine [Maryanoff 2011]; N8-benzyl-N4-(2-methylphenyl)-2-(piperazin-1-yl)pyrimido[5,4-d]pyrimidine-4,8-diamine [Maryanoff 2011]; N8-cyclohexyl-N4-(2-methylphenyl)-2-(piperazin-1-yl)pyrimido[5,4-d]pyrimidine-4,8-diamine [Maryanoff 2011]; N8-cyclopropyl-2-(piperazin-1-yl)-N4-[2-(propan-2-yl)phenyl]pyrimido[5,4-d]pyrimidine-4,8-diamine [Maryanoff 2011]; N8-cyclopropyl-2-(piperazin-1-yl)-N4-[2-[(trifluoromethyl)sulfanyl]phenyl]pyrimido[5,4-d]pyrimidine-4,8-diamine [Maryanoff 2011]; N8-cyclopropyl-N4-(2-cyclopropylphenyl)-2-(piperazin-1-yl)pyrimido[5,4-d]pyrimidine-4,8-diamine [Maryanoff 2011]; N8-cyclopropyl-N4-(2-ethoxyphenyl)-2-(piperazin-1-yl)pyrimido[5,4-d]pyrimidine-4,8-diamine [Maryanoff 2011]; N8-cyclopropyl-N4-(2-ethylphenyl)-2-(piperazin-1-yl)pyrimido[5,4-d]pyrimidine-4,8-diamine [Maryanoff 2011]; N8-cyclopropyl-N4-(2-fluorophenyl)-2-(piperazin-1-yl)pyrimido[5,4-d]pyrimidine-4,8-diamine [Maryanoff 2011]; N8-cyclopropyl-N4-(2-methoxyphenyl)-2-(piperazin-1-yl)pyrimido[5,4-d]pyrimidine-4,8-diamine [Maryanoff 2011]; N8-cyclopropyl-N4-(2-methylphenyl)-2-(piperazin-1-yl)pyrimido[5,4-d]pyrimidine-4,8-diamine [Maryanoff 2011]; N8-cyclopropyl-N4-(3-methylphenyl)-2-(piperazin-1-yl)pyrimido[5,4-d]pyrimidine-4,8-diamine [Maryanoff 2011]; N8-cyclopropyl-N4-phenyl-2-(piperazin-1-yl)pyrimido[5,4-d]pyrimidine-4,8-diamine [Maryanoff 2011]; N8-cyclopropyl-N4-[2-(ethylsulfanyl)phenyl]-2-(piperazin-1-yl)pyrimido[5,4-d]pyrimidine-4,8-diamine [Maryanoff 2011]
Inhibitors (-) in Homo sapiens: N8-cyclopropyl-N4-[2-(methylsulfanyl)phenyl]-2-(piperazin-1-yl)pyrimido[5,4-d]pyrimidine-4,8-diamine [Maryanoff 2011]; N8-cyclopropyl-N4-[2-(methylsulfonyl)phenyl]-2-(piperazin-1-yl)pyrimido[5,4-d]pyrimidine-4,8-diamine [Maryanoff 2011]; N8-cyclopropyl-N4-[3-(methylsulfanyl)phenyl]-2-(piperazin-1-yl)pyrimido[5,4-d]pyrimidine-4,8-diamine [Maryanoff 2011]; N8-cyclopropyl-N4-[4-(methylsulfanyl)phenyl]-2-(piperazin-1-yl)pyrimido[5,4-d]pyrimidine-4,8-diamine [Maryanoff 2011]; N8-ethyl-N4-(2-methylphenyl)-2-(piperazin-1-yl)pyrimido[5,4-d]pyrimidine-4,8-diamine [Maryanoff 2011]; N8-hexyl-N4-(2-methylphenyl)-2-(piperazin-1-yl)pyrimido[5,4-d]pyrimidine-4,8-diamine [Maryanoff 2011]; N8-methyl-N4-(2-methylphenyl)-2-(piperazin-1-yl)pyrimido[5,4-d]pyrimidine-4,8-diamine [Maryanoff 2011]; alpha-/gamma-mangostin [Le 2016]; cratoxyarborenone E [Le 2016]; methoxy-isobavachalcone [Le 2016]; extracts of Angelica archangelica, Garcinia mangostana, Petroselinum crispum, and Scutellaria baicalensis exhibit ketohexokinase inhibitory activity and block fructose-induced ATP depletion and fructose-induced elevation in triglyerides and uric acid [Le 2016]; osthole [Le 2016]; phloretin (Malus domestica extract, IC50 value 8.99.2 microg/mL) [Le 2016]; 2-ethyl-7-(3-hydroxy-3-methylpyrrolidin-1-yl)-5-(trifluoromethyl)-1H-pyrrolo[3,2-b]pyridine-6-carbonitrile [Huard 2017]; 3-(trifluoromethyl)quinoxalin-2(1H)-one [Huard 2017]; 4,6-dimethyl-2-(morpholin-4-yl)pyridine-3-carbonitrile [Huard 2017]; 6-[(3S,4S)-3,4-dihydroxypyrrolidin-1-yl]-2-[(3S)-3-hydroxy-3-methylpyrrolidin-1-yl]-4-(trifluoromethyl)pyridine-3-carbonitrile (nonbasic moderately potent and highly selective ketohexokinase inhibitor) [Huard 2017]; 6-[4-(2-hydroxyethyl)piperazin-1-yl]-2-[(3S)-3-hydroxy-3-methylpyrrolidin-1-yl]-4-(trifluoromethyl)pyridine-3-carbonitrile [Huard 2017]; 6-[4-(2-hydroxyethyl)piperazin-1-yl]-4-[3-(hydroxymethyl)piperidin-1-yl]-2-(trifluoromethyl)pyridine-3-carbonitrile [Huard 2017]; 7-[(3R)-3-hydroxy-3-methylpyrrolidin-1-yl]-5-(trifluoromethyl)-1H-pyrrolo[3,2-b]pyridine-6-carbonitrile [Huard 2017]; 7-[(3S)-3-hydroxy-3-methylpyrrolidin-1-yl]-5-(trifluoromethyl)-1H-pyrrolo[3,2-b]pyridine-6-carbonitrile [Huard 2017]; [(3R)-1-(5-methyl-7H-pyrrolo[2,3-d]pyrimidin-4-yl)piperidin-3-yl]methanol [Huard 2017]
IC50 in Homo sapiens: 0.000007 mM for N8-(2-methoxyethyl)-N4-[2-(methylsulfanyl)phenyl]-2-(piperazin-1-yl)pyrimido[5,4-d]pyrimidine-4,8-diamine (pH and temperature not specified in the publication) [Maryanoff 2011]; 0.0000071 mM for N4-[2-(methylsulfanyl)phenyl]-2-(piperazin-1-yl)pyrimido[5,4-d]pyrimidine-4,8-diamine (pH and temperature not specified in the publication) [Maryanoff 2011]; 0.0000098 mM for N4-[2-(methylsulfanyl)phenyl]-2-(piperazin-1-yl)-N8-(pyridin-2-ylmethyl)pyrimido[5,4-d]pyrimidine-4,8-diamine (pH and temperature not specified in the publication) [Maryanoff 2011]; 0.00001 mM for 2-[4-(aminomethyl)piperidin-1-yl]-N8-(cyclopropylmethyl)-N4-[2-(methylsulfanyl)phenyl]pyrimido[5,4-d]pyrimidine-4,8-diamine (pH and temperature not specified in the publication) [Maryanoff 2011]; 0.000012 mM for N8-cyclopropyl-N4-[2-(methylsulfanyl)phenyl]-2-(piperazin-1-yl)pyrimido[5,4-d]pyrimidine-4,8-diamine (pH and temperature not specified in the publication) [Maryanoff 2011]; 0.000016 mM for N4-[2-(methylsulfanyl)phenyl]-2-(piperazin-1-yl)-N8-(1,3-thiazol-2-ylmethyl)pyrimido[5,4-d]pyrimidine-4,8-diamine (pH and temperature not specified in the publication) [Maryanoff 2011]; 0.000018 mM for N8-(cyclobutylmethyl)-N4-[2-(methylsulfanyl)phenyl]-2-(piperazin-1-yl)pyrimido[5,4-d]pyrimidine-4,8-diamine (pH and temperature not specified in the publication) [Maryanoff 2011]; 0.000018 mM for 2-[(3R)-3-aminopiperidin-1-yl]-N8-(cyclopropylmethyl)-N4-[2-(methylsulfanyl)phenyl]pyrimido[5,4-d]pyrimidine-4,8-diamine (pH and temperature not specified in the publication) [Maryanoff 2011]; 0.000023 mM for 2-[(3S)-3-aminopiperidin-1-yl]-N8-(cyclopropylmethyl)-N4-[2-(methylsulfanyl)phenyl]pyrimido[5,4-d]pyrimidine-4,8-diamine (pH and temperature not specified in the publication) [Maryanoff 2011]; 0.00003 mM for N4-[2-(methylsulfanyl)phenyl]-2-(piperazin-1-yl)-N8-(thiophen-2-ylmethyl)pyrimido[5,4-d]pyrimidine-4,8-diamine (pH and temperature not specified in the publication) [Maryanoff 2011]; 0.00003 mM for 2-[3-(aminomethyl)azetidin-1-yl]-N8-(cyclopropylmethyl)-N4-[2-(methylsulfanyl)phenyl]pyrimido[5,4-d]pyrimidine-4,8-diamine (pH and temperature not specified in the publication) [Maryanoff 2011]; 0.00005 mM for N8-(2-cyclopropylethyl)-N4-[2-(methylsulfanyl)phenyl]-2-(piperazin-1-yl)pyrimido[5,4-d]pyrimidine-4,8-diamine (pH and temperature not specified in the publication) [Maryanoff 2011]; 0.00006 mM for N4-(2-methylphenyl)-2-(piperazin-1-yl)-N8-(1,3-thiazol-2-ylmethyl)pyrimido[5,4-d]pyrimidine-4,8-diamine (pH and temperature not specified in the publication) [Maryanoff 2011]
IC50 in Homo sapiens: 0.00007 mM for 2-[4-(aminomethyl)piperidin-1-yl]-N8-(cyclopropylmethyl)-N4-(2-methylphenyl)pyrimido[5,4-d]pyrimidine-4,8-diamine (pH and temperature not specified in the publication) [Maryanoff 2011]; 0.0001 mM for N8-cyclopropyl-N4-(2-methoxyphenyl)-2-(piperazin-1-yl)pyrimido[5,4-d]pyrimidine-4,8-diamine (pH and temperature not specified in the publication) [Maryanoff 2011]; 0.00011 mM for N8-(cyclopropylmethyl)-2-(4-methylpiperazin-1-yl)-N4-[2-(methylsulfanyl)phenyl]pyrimido[5,4-d]pyrimidine-4,8-diamine (pH and temperature not specified in the publication) [Maryanoff 2011]; 0.00013 mM for N8-cyclopropyl-N4-(2-ethylphenyl)-2-(piperazin-1-yl)pyrimido[5,4-d]pyrimidine-4,8-diamine (pH and temperature not specified in the publication) [Maryanoff 2011]; 0.00013 mM for N8-(cyclopropylmethyl)-N2-methyl-N2-[2-(methylamino)ethyl]-N4-[2-(methylsulfanyl)phenyl]pyrimido[5,4-d]pyrimidine-2,4,8-triamine (pH and temperature not specified in the publication) [Maryanoff 2011]; 0.00014 mM for N8-(cyclopropylmethyl)-2-[4-[(dimethylamino)methyl]piperidin-1-yl]-N4-[2-(methylsulfanyl)phenyl]pyrimido[5,4-d]pyrimidine-4,8-diamine (pH and temperature not specified in the publication) [Maryanoff 2011]; 0.00017 mM for N4-(2-bromophenyl)-N8-cyclopropyl-2-(piperazin-1-yl)pyrimido[5,4-d]pyrimidine-4,8-diamine (pH and temperature not specified in the publication) [Maryanoff 2011]; 0.0002 mM for N8-cyclopropyl-N4-(2-ethoxyphenyl)-2-(piperazin-1-yl)pyrimido[5,4-d]pyrimidine-4,8-diamine (pH and temperature not specified in the publication) [Maryanoff 2011]; 0.0002 mM for 2-(4-aminopiperidin-1-yl)-N8-(cyclopropylmethyl)-N4-(2-methylphenyl)pyrimido[5,4-d]pyrimidine-4,8-diamine (pH and temperature not specified in the publication) [Maryanoff 2011]; 0.00021 mM for N8-cyclopropyl-N4-(2-methylphenyl)-2-(piperazin-1-yl)pyrimido[5,4-d]pyrimidine-4,8-diamine (pH and temperature not specified in the publication) [Maryanoff 2011]; 0.0003 mM for N8-benzyl-N4-(2-methylphenyl)-2-(piperazin-1-yl)pyrimido[5,4-d]pyrimidine-4,8-diamine (pH and temperature not specified in the publication) [Maryanoff 2011]; 0.0003 mM for N4-(2-methylphenyl)-2-(piperazin-1-yl)-N8-(tetrahydrothiophen-2-ylmethyl)pyrimido[5,4-d]pyrimidine-4,8-diamine (pH and temperature not specified in the publication) [Maryanoff 2011]; 0.0003 mM for N8-(cyclopropylmethyl)-2-(1,4-diazepan-1-yl)-N4-(2-methylphenyl)pyrimido[5,4-d]pyrimidine-4,8-diamine (pH and temperature not specified in the publication) [Maryanoff 2011]; 0.00038 mM for N8-cyclopropyl-N4-(2-cyclopropylphenyl)-2-(piperazin-1-yl)pyrimido[5,4-d]pyrimidine-4,8-diamine (pH and temperature not specified in the publication) [Maryanoff 2011]
IC50 in Homo sapiens: 0.0004 mM for N8-methyl-N4-(2-methylphenyl)-2-(piperazin-1-yl)pyrimido[5,4-d]pyrimidine-4,8-diamine (pH and temperature not specified in the publication) [Maryanoff 2011]; 0.0004 mM for N4-(2-methylphenyl)-2-(piperazin-1-yl)-N8-propylpyrimido[5,4-d]pyrimidine-4,8-diamine (pH and temperature not specified in the publication) [Maryanoff 2011]; 0.0004 mM for N8-hexyl-N4-(2-methylphenyl)-2-(piperazin-1-yl)pyrimido[5,4-d]pyrimidine-4,8-diamine (pH and temperature not specified in the publication) [Maryanoff 2011]; 0.00054 mM for N4-(2-chlorophenyl)-N8-cyclopropyl-2-(piperazin-1-yl)pyrimido[5,4-d]pyrimidine-4,8-diamine (pH and temperature not specified in the publication) [Maryanoff 2011]; 0.00071 mM for N8-(cyclopropylmethyl)-2-(4-iminopiperidin-1-yl)-N4-(2-methylphenyl)pyrimido[5,4-d]pyrimidine-4,8-diamine (pH and temperature not specified in the publication) [Maryanoff 2011]; 0.0015 mM for N8-cyclopropyl-N4-(2-fluorophenyl)-2-(piperazin-1-yl)pyrimido[5,4-d]pyrimidine-4,8-diamine (pH and temperature not specified in the publication) [Maryanoff 2011]; 0.0015 mM for N8-(cyclopropylmethyl)-N4-(2-methylphenyl)-2-(4-methylpiperazin-1-yl)pyrimido[5,4-d]pyrimidine-4,8-diamine (pH and temperature not specified in the publication) [Maryanoff 2011]; 0.0016 mM for N8-cyclohexyl-N4-(2-methylphenyl)-2-(piperazin-1-yl)pyrimido[5,4-d]pyrimidine-4,8-diamine (pH and temperature not specified in the publication) [Maryanoff 2011]; 0.0017 mM for N4-(2-methylphenyl)-2-(piperazin-1-yl)-N8-(prop-2-yn-1-yl)pyrimido[5,4-d]pyrimidine-4,8-diamine (pH and temperature not specified in the publication) [Maryanoff 2011]; 0.002 mM for N8-cyclopropyl-N4-[3-(methylsulfanyl)phenyl]-2-(piperazin-1-yl)pyrimido[5,4-d]pyrimidine-4,8-diamine (pH and temperature not specified in the publication) [Maryanoff 2011]; 0.0023 mM for N8-ethyl-N4-(2-methylphenyl)-2-(piperazin-1-yl)pyrimido[5,4-d]pyrimidine-4,8-diamine (pH and temperature not specified in the publication) [Maryanoff 2011]; 0.0028 mM for N8-cyclopropyl-N4-(3-methylphenyl)-2-(piperazin-1-yl)pyrimido[5,4-d]pyrimidine-4,8-diamine (pH and temperature not specified in the publication) [Maryanoff 2011]; 0.003 mM for N8-cyclopropyl-2-(piperazin-1-yl)-N4-[2-[(trifluoromethyl)sulfanyl]phenyl]pyrimido[5,4-d]pyrimidine-4,8-diamine (pH and temperature not specified in the publication) [Maryanoff 2011]; 0.0032 mM for N8-cyclopropyl-N4-phenyl-2-(piperazin-1-yl)pyrimido[5,4-d]pyrimidine-4,8-diamine (pH and temperature not specified in the publication) [Maryanoff 2011]
IC50 in Homo sapiens: 0.005 mM for N8-cyclopropyl-2-(piperazin-1-yl)-N4-[2-(propan-2-yl)phenyl]pyrimido[5,4-d]pyrimidine-4,8-diamine (pH and temperature not specified in the publication) [Maryanoff 2011]; 0.007 mM for N8-(cyclopropylmethyl)-N4-(2-methylphenyl)-2-(morpholin-4-yl)pyrimido[5,4-d]pyrimidine-4,8-diamine (pH and temperature not specified in the publication) [Maryanoff 2011]; 0.009 mM for N8-cyclopropyl-N4-[4-(methylsulfanyl)phenyl]-2-(piperazin-1-yl)pyrimido[5,4-d]pyrimidine-4,8-diamine (pH and temperature not specified in the publication) [Maryanoff 2011]; 0.009 mM for N8-cyclopropyl-N4-[2-(methylsulfonyl)phenyl]-2-(piperazin-1-yl)pyrimido[5,4-d]pyrimidine-4,8-diamine (pH and temperature not specified in the publication) [Maryanoff 2011]; 0.009 mM for N8-cyclopropyl-N4-[2-(ethylsulfanyl)phenyl]-2-(piperazin-1-yl)pyrimido[5,4-d]pyrimidine-4,8-diamine (pH and temperature not specified in the publication) [Maryanoff 2011]; 0.009 mM for N,N'-dicyclopropyl-2-(piperazin-1-yl)pyrimido[5,4-d]pyrimidine-4,8-diamine (pH and temperature not specified in the publication) [Maryanoff 2011]; 0.009 mM for N4-cyclohexyl-N8-cyclopropyl-2-(piperazin-1-yl)pyrimido[5,4-d]pyrimidine-4,8-diamine (pH and temperature not specified in the publication) [Maryanoff 2011]; 0.0002 mM for methoxy-isobavachalcone (37°C, pH 7.2) [Le 2016]; 0.0007 mM for osthole (37°C, pH 7.2) [Le 2016]; 0.001 mM for cratoxyarborenone E (37°C, pH 7.2) [Le 2016]; 0.0015 mM for alpha-/gamma-mangostin (37°C, pH 7.2) [Le 2016]; 0.00039 mM for 6-[(3S,4S)-3,4-dihydroxypyrrolidin-1-yl]-2-[(3S)-3-hydroxy-3-methylpyrrolidin-1-yl]-4-(trifluoromethyl)pyridine-3-carbonitrile (23°C, pH 7.4, splice variant KHK-A) [Huard 2017]; 0.00045 mM for 6-[(3S,4S)-3,4-dihydroxypyrrolidin-1-yl]-2-[(3S)-3-hydroxy-3-methylpyrrolidin-1-yl]-4-(trifluoromethyl)pyridine-3-carbonitrile (23°C, pH 7.4, splice variant KHK-C) [Huard 2017]; 0.00067 mM for 7-[(3S)-3-hydroxy-3-methylpyrrolidin-1-yl]-5-(trifluoromethyl)-1H-pyrrolo[3,2-b]pyridine-6-carbonitrile (23°C, pH 7.4) [Huard 2017]; 0.00103 mM for 6-[4-(2-hydroxyethyl)piperazin-1-yl]-2-[(3S)-3-hydroxy-3-methylpyrrolidin-1-yl]-4-(trifluoromethyl)pyridine-3-carbonitrile (23°C, pH 7.4) [Huard 2017]; 0.00148 mM for 2-ethyl-7-(3-hydroxy-3-methylpyrrolidin-1-yl)-5-(trifluoromethyl)-1H-pyrrolo[3,2-b]pyridine-6-carbonitrile (23°C, pH 7.4) [Huard 2017]; 0.01679 mM for 6-[4-(2-hydroxyethyl)piperazin-1-yl]-4-[3-(hydroxymethyl)piperidin-1-yl]-2-(trifluoromethyl)pyridine-3-carbonitrile (23°C, pH 7.4) [Huard 2017]
IC50 in Homo sapiens: 0.02421 mM for 7-[(3R)-3-hydroxy-3-methylpyrrolidin-1-yl]-5-(trifluoromethyl)-1H-pyrrolo[3,2-b]pyridine-6-carbonitrile (23°C, pH 7.4) [Huard 2017]; 0.1 mM for 3-(trifluoromethyl)quinoxalin-2(1H)-one (23°C, pH 7.4) [Huard 2017]; 0.118 mM for [(3R)-1-(5-methyl-7H-pyrrolo[2,3-d]pyrimidin-4-yl)piperidin-3-yl]methanol (23°C, pH 7.4) [Huard 2017]; 0.319 mM for 4,6-dimethyl-2-(morpholin-4-yl)pyridine-3-carbonitrile (23°C, pH 7.4) [Huard 2017]
KM in Homo sapiens: 0.86 mM for D-fructose (37°C, pH 7.5) [Bais 1985]; 6 mM for D-xylulose (37°C, pH 7.5) [Bais 1985]; 0.15 mM for ATP (25°C, pH 7, ketohexokinase-C wild type) [Asipu 2003]; 0.15 mM for ATP (ATP in form of MgATP2-) [Asipu 2003]; 0.32 mM for ATP (25°C, pH 7, ketohexokinase-C A43T) [Asipu 2003]; 0.32 mM for ATP (ATP in form of MgATP2-) [Asipu 2003]; 0.36 mM for ATP (25°C, pH 7, ketohexokinase-A wild type) [Asipu 2003]; 0.36 mM for ATP (ATP in form of MgATP2-) [Asipu 2003]; 0.41 mM for ATP (25°C, pH 7, ketohexokinase-A A43T) [Asipu 2003]; 0.41 mM for ATP (ATP in form of MgATP2-) [Asipu 2003]; 0.44 mM for D-xylose (25°C, pH 7, ketohexokinase-C wild type) [Asipu 2003]; 0.8 mM for D-fructose (25°C, pH 7, ketohexokinase-C wild type) [Asipu 2003]; 0.84 mM for D-fructose (25°C, pH 7, ketohexokinase-C A43T) [Asipu 2003]; 1 mM for D-xylose (25°C, pH 7, ketohexokinase-A wild type) [Asipu 2003]; 1.8 mM for D-ribulose (25°C, pH 7, ketohexokinase-C wild type) [Asipu 2003]; 5.8 mM for L-sorbose (25°C, pH 7, ketohexokinase-C wild type) [Asipu 2003]; 7 mM for D-fructose (25°C, pH 7, ketohexokinase-A wild type) [Asipu 2003]; 8.2 mM for D-fructose (25°C, pH 7, ketohexokinase-A A43T) [Asipu 2003]; 19.3 mM for L-sorbose (25°C, pH 7, ketohexokinase-A wild type) [Asipu 2003]; 32.7 mM for D-ribulose (25°C, pH 7, ketohexokinase-A wild type) [Asipu 2003]; 201 mM for D-ribose (25°C, pH 7, ketohexokinase-A wild type) [Asipu 2003]; 434 mM for D-ribose (25°C, pH 7, ketohexokinase-C wild type) [Asipu 2003]
kcat in Homo sapiens: 1.55 s-1 for D-ribose (25°C, pH 7, ketohexokinase-A) [Asipu 2003]; 1.7 s-1 for D-fructose (25°C, pH 7, C-A43T) [Asipu 2003]; 4.8 s-1 for D-ribulose (25°C, pH 7, ketohexokinase-C) [Asipu 2003]; 5.2 s-1 for L-sorbose (25°C, pH 7, ketohexokinase-C) [Asipu 2003]; 5.9 s-1 for D-fructose (25°C, pH 7, A-A43T) [Asipu 2003]; 6.5 s-1 for L-sorbose (25°C, pH 7, ketohexokinase-C) [Asipu 2003]; 6.9 s-1 for D-fructose (25°C, pH 7, ketohexokinase-A) [Asipu 2003]; 7.6 s-1 for D-ribulose (25°C, pH 7, ketohexokinase-A) [Asipu 2003]; 7.6 s-1 for D-fructose (25°C, pH 7, ketohexokinase-C) [Asipu 2003]; 7.6 s-1 for D-xylulose (25°C, pH 7, ketohexokinase-C) [Asipu 2003]; 8.2 s-1 for D-ribose (25°C, pH 7, ketohexokinase-C) [Asipu 2003]; 11.1 s-1 for D-xylulose (25°C, pH 7, ketohexokinase-A) [Asipu 2003]
Specific activity in Homo sapiens: 9.4 µmol/min/mg [Bais 1985]
Function in Homo sapiens: malfunction (functionally, knockdown of ketohexokinase can significantly inhibit cell proliferation and migration of glioma cells in fructose medium) [Gao 2018]; metabolism (ketohexokinase overexpression is significantly correlated with tumor malignancy and poor survival of glioma patients) [Gao 2018]; metabolism (key enzyme involved in fructose catabolism) [Gao 2018]; metabolism (increased fructose consumption and its subsequent metabolism are implicated in hepatic steatosis, dyslipidemia, obesity, and insulin resistance) [Huard 2017]; drug target (ketohexokinase may be a therapeutic target. Complete knockout of all ketohexokinase isoforms prevents fructose-induced disease. In contrast, selective knockout of the ubiquitous, low-activity KHK-A isoform exacerbates fructose-induced disease, possibly by increasing flux through the KHK-C isoform expressed in key metabolic tissues, like liver) [Herman 2016]; metabolism (fructose increases de novo lipogenesis through the efficient and uninhibited action of ketohexokinase and aldolase B, which yields substrates for fatty-acid synthesis. Chronic fructose consumption further enhances the capacity for hepatic fructose metabolism via activation of several key transcription factors (i.e. SREBP1c and ChREBP), which augment expression of lipogenic enzymes, increasing lipogenesis, further compounding hypertriglyceridemia, and hepatic steatosis. Hepatic insulin resistance develops from diacylglycerol-PKCe mediated impairment of insulin signaling and possibly additional mechanisms) [Herman 2016]
Source tissue in Homo sapiens: brain [Bais 1985]; heart [Bais 1985]; kidney [Bais 1985]; liver [Bais 1985, Trinh 2009, Maryanoff 2011]; muscle [Bais 1985]; pancreatic islet [Hayward 1997]; bone (relatively low expression of ketohexokinase.The expression profile for ketohexokinase in human is derived from from Unigene by adding the number of EST clones obtained from normal tissues) [Funari 2005]; brain (relatively high expression of ketohexokinase.The expression profile for ketohexokinase in human is derived from from Unigene by adding the number of EST clones obtained from normal tissues) [Funari 2005]; breast (relatively low expression of ketohexokinase.The expression profile for ketohexokinase in human is derived from from Unigene by adding the number of EST clones obtained from normal tissues) [Funari 2005]; heart (relatively low expression of ketohexokinase.The expression profile for ketohexokinase in human is derived from from Unigene by adding the number of EST clones obtained from normal tissues) [Funari 2005]; kidney (high expression of ketohexokinase.The expression profile for ketohexokinase in human is derived from from Unigene by adding the number of EST clones obtained from normal tissues) [Funari 2005]; liver (high expression of ketohexokinase.The expression profile for ketohexokinase in human is derived from from Unigene by adding the number of EST clones obtained from normal tissues) [Funari 2005]; lymphocyte (relatively high expression of ketohexokinase.The expression profile for ketohexokinase in human is derived from from Unigene by adding the number of EST clones obtained from normal tissues) [Funari 2005]; muscle (relatively low expression of ketohexokinase.The expression profile for ketohexokinase in human is derived from from Unigene by adding the number of EST clones obtained from normal tissues) [Funari 2005]; pancreas (relatively low expression of ketohexokinase.The expression profile for ketohexokinase in human is derived from from Unigene by adding the number of EST clones obtained from normal tissues) [Funari 2005]; placenta (relatively low expression of ketohexokinase.The expression profile for ketohexokinase in human is derived from from Unigene by adding the number of EST clones obtained from normal tissues) [Funari 2005]; stomach (relatively low expression of ketohexokinase.The expression profile for ketohexokinase in human is derived from from Unigene by adding the number of EST clones obtained from normal tissues) [Funari 2005]
Source tissue in Homo sapiens: renal cell carcinoma cell (represent the most prevalent cancer of the kidney. The mean ketohexokinase activity in the renal cell carcinoma tissue samples is approximately 1.4fold lower than that in their normal kidney tissue. Ketohexokinase activity is approximately 1.5fold lower in pT3 renal cell carcinoma tissue than that in pT1 renal cell carcinoma tissue. The enzyme activity of tumor in histological grade 3 is 1.8fold lower than for grade 1 tumor(reaction mixture activity assay: acid-treated supernatant (100 microl) containing 10 mM MgCl2, 50 mM TrisHCl, pH 7.4, 10 mM ATP, 50 mM N-acetyl-D-glucosamine, 10 mM D[UL-14C]fructose and water, at 37°C). The expression level of ketohexokinase mRNA is reduced two- to eightfold in nearly all the clear cell renal cell carcinoma tissue samples compared with normal kidney, except for one renal cell carcinoma sample.) [Hwa 2006]; peripheral isoform (isoform C is a hepatic isoform) [Trinh 2009]; HEP-3B cell [Li 2016b]; Huh-7 cell (hepatocellular carcinoma cell) [Li 2016b]; Hep-G2 cell [Le 2016]; brain (expressed at significantly higher level in glioma tissues than in non-tumor brain) [Gao 2018]; glioma cell (expressed at significantly higher level in glioma tissues than in non-tumor brain) [Gao 2018]
Variants in Homo sapiens: A43T (decreased thermostability of ketohexokinase-A and ketohexokinase-C) [Asipu 2003]; G40R (both ketohexokinase-A and ketohexokinase-C become inactive and largely unsoluble) [Asipu 2003]
Subunits in Homo sapiens: dimer (2 * 39000, SDS-PAGE) [Bais 1985]; homodimer (gel filtration, nondenaturing PAGE) [Trinh 2009]
Molecular weight in Homo sapiens: 39000 Da (2 * 39000, SDS-PAGE) [Bais 1985]; 75000 Da (gel filtration) [Bais 1985]; 32730 Da (2-D gel analysis) [Hwa 2006]; 32730 Da (theoretical) [Hwa 2006]
Temperature optimum in Homo sapiens: 37 °C (assay at) [Bais 1985]
pI in Homo sapiens: 5.6 (2-D gel analysis) [Hwa 2006]; 5.7 (calculated from amino acid sequence) [Hwa 2006]
Thermal stability in Homo sapiens: 37 °C (C-A43T rapidly loss in activity in absence of glycerol) [Asipu 2003]; 55 °C (30 min ketohexokinase-A little loss in activity, ketohexokinase-C completely inactivated) [Asipu 2003]
Storage in Homo sapiens: -20°C [Bais 1985]
Crystal structure in Homo sapiens: at 20°C, 10 mg/ml protein pH 7.5 in 10 mM HEPES, vapour-diffusion method applied in hanging- and sitting-drop variants, protein desalted and with Centricon-10 concentrated, precipitants: 2-propanol and MPD, space group: P212121 or P21212 with a: 93.4, b: 121.5 and c: 108.4 A [Kozak 2001]
Cloning in Homo sapiens: overexpression in Escherichia coli [Kozak 2001]; expressed in Escherichia coli [Trinh 2009]; expression in Escherichia coli [Huard 2017]
Application in Homo sapiens: analysis (development of a three-dimensional chemical-feature-based QSAR pharmacophore model by using Discovery Studio v2.5 to identify inhibitors, and screening of chemical databases for validated pharmacophore hypothesis. Hit compounds show good hydrogen bonding interactions with the keyamino acids such as Arg108, Asp258, Gly41, Gly255, Asn42 and water molecules W12, W27, respectively) [Kavitha 2015]; medicine (mutually exclusive splicing of adjacent exons 3A and 3C in ketohexokinase precursor RNA results in expression of ketohexokinase isoform KHK-A or KHK-C. KHK-A but not KHK-C interacts with phosphoribosyl diphosphate synthetase PRPS1. KHK-A functions as a protein kinase and directly phosphorylates PRPS1 at T225. This phosphorylation blocks the binding of the allosteric inhibitor ADP to PRPS1, thereby abrogating the feedback inhibition by ADP and leading to elevated de novo nucleic acid synthesis by constitutively activating PRPS1 in hepytocellular carcinoma cells) [Li 2016a]; medicine (compared with normal hepatocytes, hepatocellular carcinoma cells markedly reduce the rate of fructose metabolism and the level of reactive oxygen species, as a result of a c-Myc-dependent and heterogeneous nuclear ribonucleoprotein H1- and H2-mediated switch from expression of the high-activity fructokinase KHK-C to the low-activity KHK-A isoform. KHK-A acts as a protein kinase, phosphorylating and activating phosphoribosyl pyrophosphate synthetase PRPS1. c-Myc, hnRNPH1/2 and KHK-A expression levels and PRPS1 Thr225 phosphorylation levels correlate with each other in hepatocellular carcinoma specimens and are associated with poor prognosis for hepatocellular carcinoma) [Li 2016b]
Names used in Homo sapiens: KHK [Funari 2005, Maryanoff 2011, Gao 2018, Huard 2017, Herman 2016]; KHK (expression gene for ketohexokinase) [Funari 2005]; fructokinase (ketohexokinase) [Hwa 2006]; ketohexokinase (isoform A (alternatively spliced)) [Trinh 2009]; ketohexokinase (isoform C (alternatively spliced)) [Trinh 2009]; Khk-A [Li 2016b]; Khk-C [Li 2016b]

References:
[Bais 1985] Bais, R.; James, H.M.; Rofe, A.M.; Conyers, A.J. The purification and properties of human liver ketohexokinase. A role for ketohexokinase and fructose-bisphosphate aldolase in the metabolic production of oxalate from xylitol (1985), Biochem. J., 230, 53-60.
[Hayward 1997] Hayward, B.E.; Warner, J.P.; Dunlop, N.; Fantes, J.; Intody, S.; Leek, J.; Markham, A.F.; Bonthron, D.T. Molecular genetics of the human glucokinase regulator-fructokinase (GCKR-ketohexokinase) region of chromosome 2p23 (1997), Biochem. Soc. Trans., 25, 140-145.
[Kozak 2001] Kozak, M.; Hayward, B.; Borek, D.; Bonthron, D.T.; Jaskolski, M. Expression, purification and preliminary crystallographic studies of human ketohexokinase (2001), Acta Crystallogr. Sect. D, 57, 586-588.
[Asipu 2003] Asipu, A.; Hayward, B.E.; O'Reilly, J.; Bonthron, D.T. Properties of normal and mutant recombinant human ketohexokinases and implications for the pathogenesis of essential fructosuria (2003), Diabetes, 52, 2426-2432.
[Funari 2005] Funari, V.A.; Herrera, V.L.; Freeman, D.; Tolan, D.R. Genes required for fructose metabolism are expressed in Purkinje cells in the cerebellum (2005), Brain Res. Mol. Brain Res., 142, 115-122.
[Hwa 2006] Hwa, J.S.; Kim, H.J.; Goo, B.M.; Park, H.J.; Kim, C.W.; Chung, K.H.; Park, H.C.; Chang, S.H.; Kim, Y.W.; Kim, D.R.; Cho, G.J.; Choi, W.S.; Kang, K.R. The expression of ketohexokinase is diminished in human clear cell type of renal cell carcinoma (2006), Proteomics, 6, 1077-1084.
[Trinh 2009] Trinh, C.H.; Asipu, A.; Bonthron, D.T.; Phillips, S.E. Structures of alternatively spliced isoforms of human ketohexokinase (2009), Acta Crystallogr. Sect. D, 65, 201-211.
[Maryanoff 2011] Maryanoff, B.; ONeill, J.; McComsey, D.; Yabut, S.; Luci, D.; Jordan Jr., A.; Masucci, J.; Jones, W.; Abad, M.; Gibbs, A.; Petrounia, I. Inhibitors of ketohexokinase: Discovery of pyrimidinopyrimidines with specific substitution that complements the ATP-binding site (2011), ACS Med. Chem. Lett., 2, 538-543.
[Kavitha 2015] Kavitha, R.; Karunagaran, S.; Chandrabose, S.S.; Lee, K.W.; Meganathan, C. Pharmacophore modeling, virtual screening, molecular docking studies and density functional theory approaches to identify novel ketohexokinase (KHK) inhibitors (2015), BioSystems, 138, 39-52.
[Li 2016a] Li, X.; Qian, X.; Lu, Z. Fructokinase A acts as a protein kinase to promote nucleotide synthesis (2016), Cell Cycle, 15, 2689-2690.
[Li 2016b] Li, X.; Qian, X.; Peng, L.X.; Jiang, Y.; Hawke, D.H.; Zheng, Y.; Xia, Y.; Lee, J.H.; Cote, G.; Wang, H.; Wang, L.; Qian, C.N.; Lu, Z. A splicing switch from ketohexokinase-C to ketohexokinase-A drives hepatocellular carcinomaformation (2016), Nat. Cell Biol., 18, 561-571.
[Le 2016] Le, M.; Lanaspa, M.; Cicerchi, C.; Rana, J.; Scholten, J.; Hunter, B.; Rivard, C.; Randolph, R.; Johnson, R. Bioactivity-guided identification of botanical inhibitors of ketohexokinase (2016), PLoS ONE, 11, e0157458.
[Gao 2018] Gao, W.; Li, N.; Li, Z.; Xu, J.; Su, C. Ketohexokinase is involved in fructose utilization and promotes tumor progression in glioma (2018), Biochem. Biophys. Res. Commun., 503, 1298-1306 .
[Huard 2017] Huard, K.; Ahn, K.; Amor, P.; Beebe, D.A.; Borzilleri, K.A.; Chrunyk, B.A.; Coffey, S.B.; Cong, Y.; Conn, E.L.; Culp, J.S.; Dowling, M.S.; Gorgoglione, M.F.; Gutierrez, J.A.; Knafels, J.D.; Lachapelle, E.A.; Pandit, J.; Parris, K.D.; Perez, S.; Pfefferkorn, J.A.; Price, D.A.; Raymer, B.; Ross, T.T.; Shavnya, A. Discovery of fragment-derived small molecules for in vivo inhibition of ketohexokinase (KHK) (2017), J. Med. Chem., 60, 7835-7849 .
[Herman 2016] Herman, M.A.; Samuel, V.T. The sweet path to metabolic demise fructose and lipid synthesis (2016), Trends Endocrinol. Metab., 27, 719-730.